A biochemical reaction

## Equation
Molybdoenzyme molybdenum cofactor + GTP <=> Guanylyl molybdenum cofactor + Diphosphate

## Compounds
Diphosphate (C00013, H4P2O7)
GTP (C00044, C10H16N5O14P3)
Molybdoenzyme molybdenum cofactor (C18237, C10H12MoN5O8PS2)
Guanylyl molybdenum cofactor (C19871, C20H24MoN10O15P2S2)

## Substrate-product pairs
Molybdoenzyme molybdenum cofactor / Guanylyl molybdenum cofactor (RC00002)

## Pathways
Folate biosynthesis (map00790)
Metabolic pathways (map01100)

Name of this reaction: GTP:molybdenum cofactor guanylyltransferase
KEGG reaction R11581

## Enzymes
molybdenum cofactor guanylyltransferase (EC 2.7.7.77)

## Orthologs
molybdenum cofactor guanylyltransferase (mobA, K03752): E. coli mobA
molybdopterin-guanine dinucleotide biosynthesis protein (mobAB, K13818)
